Organism: Mycobacterium tuberculosis (strain ATCC 25618 / H37Rv)

Member: 3-alpha-(or 20-beta)-hydroxysteroid dehydrogenase, gene fabG3 (Rv2002), UniProt P9WGT1, EC 1.1.1.53
  androstan-3alpha,17beta-diol + NAD(+) = 17beta-hydroxyandrostanone + NADH + H(+) [RHEA:22400] PMID:12524453
  androsterone + NAD(+) => 5alpha-androstan-3,17-dione + NADH + H(+) [RHEA:20381] PMID:12524453
  (20R)-20-hydroxypregn-4-en-3-one + NAD(+) <=> progesterone + NADH + H(+) [RHEA:46016] PMID:12524453
  Evidence for the pathway: curator inference (PMID:12524453)

Pathway: steroid degradation (lipid metabolism) in Mycobacterium tuberculosis (strain ATCC 25618 / H37Rv).
